Reaction: 16alpha-hydroxyestrone (MNXM3794) [side 1] = 16alpha-hydroxyestrone (MNXM3794) [side 2]
Mass and charge balanced. Transport between compartments.
Compounds:
- 16alpha-hydroxyestrone (MNXM3794; chebi:776), C18H22O3, charge 0, SMILES C[C@]12CC[C@@H]3C4=C(C=C(O)C=C4)CC[C@H]3[C@@H]1C[C@@H](O)C2=O

The same reaction in each source database:
- BiGG: 16alpha-Hydroxyestrone [extracellular] = 16alpha-Hydroxyestrone [cytosol]
- BiGG: 16alpha-Hydroxyestrone [model boundary] = 16alpha-Hydroxyestrone [extracellular]
- VMH: 16alpha-Hydroxyestrone [cytosol] => 16alpha-Hydroxyestrone [extracellular]

Names: Transport of 16Alpha-Hydroxyestrone; Exchange of 16Alpha-Hydroxyestrone

Source identifiers: BiGG C05300t, BiGG EX_C05300_e, VMH C05300t
MetaNetX MNXR154950
